The multi-targeted STAT3 and TLR9 for aGvHD therapy
Combined nifuroxazide and SAT05f therapy reduces graft-versus-host disease after experimental allogeneic bone marrow transplantation. Huijie Jia, et al. Cell Death Dis. 2016 Dec;7(12):e2507. PMC5261008, F6

The multi-targeted STAT3 and TLR9 for aGvHD therapy. The pathogenesis of GvHD is complicated and can be conceptualized in three phages: host APCs activation by conditioning regimen; donor T cells recognize alloantigen and activation; finally allo-reactive donor T cells migrate and target tissues inducing organs injury. In these stages, donor T cells activation plays a center role in GvHD progression, in which the Stat3 played important role. In this study, application of nifuroxazide blocked Stat3 activation, and inhibited T cells activation and proliferation. In addition, alloactivate donor T cells by host APCs, TLR9 appears to be a special important cofactor in the development of GvHD. SAT05f inhibited TLR9 pathway in the initial stage of aGVHD progressing, preventing inflammatory cytokines secretion and then inhibiting the activation of T cells. Combined suppressing of these two signaling pathways synergetically intervened in multiple key signals in effect T-cell activation, and thus exhibited more effectively in deterring the occurrence of aGVHD

Candidate Homo sapiens genes, from OCR of the figure and alias matching: TLR9, APC, STAT3, CD4
